MNXR181477: alcohol dehydrogenase [NAD(P)+]

Reaction: NADH (MNXM10) + Eicosanal (MNXM51868) = abieta-7,13-dien-18-ol (MNXM731892) + NAD(+) (MNXM8)
Not balanced or not checked.
EC numbers: 1.1.1.71 (alcohol dehydrogenase [NAD(P)(+)])

The same reaction in each source database:
- ModelSEED rxn36150 (alcohol dehydrogenase [NAD(P)+]; ALCOHOL-DEHYDROGENASE-NADP+-RXN.c.metaexp.CPD-7882_CPD-8691_NAD_NADH; alcohol dehydrogenase [NAD(P)]; alcohol:NAD(P)+ oxidoreductase; aldehyde reductase (NADPH/NADH); retinal reductase): NAD + 9 H+ + Abietol = NADH + eicosanal
